Type: protein
Organism: Homo sapiens

Targets:
[this protein] up-regulates the activity of AURKB by binding. PMID 20562864
[this protein] down-regulates the activity of CBX5 by binding. PMID 20562864

Regulator: POGZ
Identifier: Q7Z3K3
Protein name: Pogo transposable element with ZNF domain